# PCDHGB7
Organism: Homo sapiens
Identifier: Q9Y5F8
Protein name: Protocadherin gamma-B7

Regulation collected from pathway and interaction resources:
PCDHGB7 (Protocadherin gamma-B7) acts on PCDHGB7 [CellChatDB; PMID 32694982, 35253643]
PCDHA10 (Protocadherin alpha-10) activates PCDHGB7 [SIGNOR; PMID 16697637]
PCDHA2 (Protocadherin alpha-2) activates PCDHGB7 [SIGNOR; PMID 16697637]
AR (Androgen receptor) regulates transcription of PCDHGB7 [HTRIdb; PMID 20610535]

Intercellular roles and location: adhesion, cell adhesion, cell surface, cell surface ligand, extracellular, plasma membrane, plasma membrane transmembrane, receptor, transmembrane